MNXR104501: Spermine transport via proton antiport irreversible

Reaction: PMF [side 1] + spermine [side 2] = PMF [side 2] + spermine [side 1]
Mass and charge balanced. Transport between compartments.
Compounds:
- PMF (MNXM01; mnx:PMF), H, charge 1, SMILES [H+]
- spermine (MNXM408; chebi:45725), C10H30N4, charge 4, SMILES [NH3+]CCC[NH2+]CCCC[NH2+]CCC[NH3+]

The same reaction in each source database:
- BiGG SPRMt2i (Spermine transport via proton antiport irreversible): H+ [extracellular] + Spermine C10H30N4 [cytosol] = H+ [cytosol] + Spermine C10H30N4 [extracellular]
- ModelSEED rxn13398 (spermine transport via proton antiport irreversible; SPRMt2i): H+ [inside] + Spermine [outside] = H+ [outside] + Spermine [inside]
- VMH SPRMt2r: h [cytosol] + spermine(4+) [extracellular] => h [extracellular] + spermine(4+) [cytosol]
